AglR regulon
Agrobacterium tumefaciens str. C58 (Cereon), RegPrecise 3

Biological process: Alpha-glucosides utilization
Effector: Alpha-glucoside; Maltose; Trehalose; Sucrose
Regulator family: LacI
Regulator locus tag: Atu0590
Regulog: AglR - Rhizobiales
Regulator type: Transcription factor
Regulation mode: repressor
Size: 6 genes in 2 operons
Method: comparative genomics reconstruction; positions are relative to the first gene's start codon

Regulated operons:
Operon aglR
  Sites: CAATCAAAGCGCTTTGGCTA at -233 (score 6.1); AATCTAAAGCGCTTTGGGAA at -76 (score 5.5)
  aglR (Atu0590): Transcriptional regulator of alpha-glucoside utilization, LacI family
Operon aglE-aglF-aglG-aglA-aglK
  Sites: TTCCCAAAGCGCTTTAGATT at -221 (score 5.5); TAGCCAAAGCGCTTTGATTG at -64 (score 6.1)
  aglE (Atu0591): Alpha-glucoside ABC transporter periplasmic sugar-binding protein
  aglF (Atu0592): Alpha-glucoside ABC transporter permease protein
  aglG (Atu0593): Alpha-glucoside ABC transporter permease protein
  aglA (Atu0594): Alpha-glucosidase AglA
  aglK (Atu0595): Alpha-glucoside transport ATP-binding protein AglK
